Roles of SMAD3 in the TGF‐B and the BMP pathway
Expanding the spectrum of SMAD3‐related phenotypes to agnathia‐otocephaly. Nicole Meier, et al. Mol Genet Genomic Med. 2020 Apr;8(4):e1178. PMC7196462, Figure 2

Roles of SMAD3 in the TGF‐β and the BMP pathway. The SMAD3 protein gets activated through TGF‐β signaling and can act in different downstream pathways. If SMAD3 binds to TRIM33, a chromatin reading and remodeling protein, the complex opens the histone to allow other TFs to enter the DNA. Complexes of SMAD3 and SMAD4 get recruited to different genes, and the transcription of a specific gene is determined by varying partner TFs. In those effector pathways SMAD3 is involved in chondrocyte and osteoblast maturation (Massagué, ). If SMAD3 binds to DROSHA it regulates the processing of different miRNA precursors. SMAD3 forming a complex with other SMAD proteins driven by BMP signaling also activates transcription via other TFs, regulating various bone formation processes (Rahman et al., ). TGF‐β, transforming growth factor‐β; TFs, transcription factors

Candidate Homo sapiens genes, from OCR of the figure and alias matching: SMAD3, SMAD2, DROSHA, SMAD4, TRIM33, TF
